Reaction: isoquinolin-1(2H)-one + a reduced two electron carrier = quinoline + Acceptor + H2O
Not balanced or not checked.
Compounds:
- isoquinolin-1(2H)-one (MNXM3625; chebi:18350), C9H7NO, charge 0, SMILES O=C1NC=CC2=C1C=CC=C2
- a reduced two electron carrier (MNXM36; metacycM:Donor-H2), H4*, charge 0, SMILES [H][*]([H])([H])[H]
- quinoline (MNXM4096; chebi:17362), C9H7N, charge 0, SMILES C1=CC2=C(C=C1)N=CC=C2
- Acceptor (MNXM8975; keggC:C00028)
- H2O (WATER; mnx:WATER), H2O, charge 0, SMILES [H]O[H]

The same reaction in each source database:
- ModelSEED: H2O + Quinoline + Acceptor = 1(2H)-Isoquinolinone + Donor-H2

Names: quinoline 2-oxidoreductase; 1.3.99.17-RXN.c; quinoline:acceptor 2-oxidoreductase (hydroxylating)
EC numbers: 1.3.99.17 (quinoline 2-oxidoreductase)
Source identifiers: ModelSEED rxn17233
MetaNetX MNXR173971
